1-(9Z-octadecenoyl)-2-(3E-hexadecenoyl)-sn-glycero-3-phospho-(1'-sn-glycerol) (cpd24369) in ModelSEED biochemistry

formula C40H74O10P, charge -1, mass 746.0; SMILES CCCCCCCC/C=C\CCCCCCCC(=O)OC[C@H](COP(=O)([O-])OC[C@@H](O)CO)OC(=O)C/C=C/CCCCCCCCCCCC; InChIKey RKUHYANOZYJDLK-VZRSDKANSA-M

Synonyms: 1-18:1-2-trans-16:1-phosphatidylglycerol; 1-oleoyl-2-(3E)-hexadecenoyl-phosphatidylglycerol; 18:1-t16:1-PG

MetaCyc CPD-2184

Formed in:
- H2O [inside] + ATP [inside] + 1-(9Z-octadecenoyl)-2-(3E-hexadecenoyl)-sn-glycero-3-phospho-(1'-sn-glycerol) [inside] => ADP [inside] + Phosphate [inside] + H+ [inside] + 1-(9Z-octadecenoyl)-2-(3E-hexadecenoyl)-sn-glycero-3-phospho-(1'-sn-glycerol) [outside] (rxn18210, EC 3.6.3.1)
- 1-18:1-2-16:0-phosphatidylglycerol <=> 2 H+ + 1-(9Z-octadecenoyl)-2-(3E-hexadecenoyl)-sn-glycero-3-phospho-(1'-sn-glycerol) (rxn23722, EC 1.14.99.-)
- O2 + 2 H+ + 1-18:1-2-16:0-phosphatidylglycerol + 2 Reduced-ferredoxins <=> 2 H2O + 1-(9Z-octadecenoyl)-2-(3E-hexadecenoyl)-sn-glycero-3-phospho-(1'-sn-glycerol) + 2 Oxidized-ferredoxins (rxn42464, EC 1.14.19.43)
Consumed in:
- 1-(9Z-octadecenoyl)-2-(3E-hexadecenoyl)-sn-glycero-3-phospho-(1'-sn-glycerol) <=> 2 H+ + 1-(9Z,12Z-octadecadienoyl)-2-(3E-hexadecenoyl)-sn-glycero-3-phospho-(1'-sn-glycerol) (rxn23724, EC 1.14.99.-)
- O2 + 2 H+ + 1-(9Z-octadecenoyl)-2-(3E-hexadecenoyl)-sn-glycero-3-phospho-(1'-sn-glycerol) + 2 Reduced-ferredoxins <=> 2 H2O + 1-(9Z,12Z-octadecadienoyl)-2-(3E-hexadecenoyl)-sn-glycero-3-phospho-(1'-sn-glycerol) + 2 Oxidized-ferredoxins (rxn44219)